EC 2.7.8.15: UDP-N-acetylglucosamine--dolichyl-phosphate N-acetylglucosaminephosphotransferase

Other names: GlcNAc-1-P transferase; N-acetylglucosamine-1-phosphate transferase
Class: Transferases (EC 2.-.-.-) > Transferring phosphorus-containing groups (EC 2.7.-.-) > Transferases for other substituted phosphate groups (EC 2.7.8.-)
Reaction catalysed:
- a di-trans,poly-cis-dolichyl phosphate + UDP-N-acetyl-alpha-D-glucosamine = an N-acetyl-alpha-D-glucosaminyl-diphospho-di-trans,poly-cis-dolichol + UMP
Rhea reactions: a di-trans,poly-cis-dolichyl phosphate + UDP-N-acetyl-alpha-D-glucosamine = an N-acetyl-alpha-D-glucosaminyl-diphospho-di-trans,poly-cis-dolichol + UMP (RHEA:13289)
Cofactors recorded on its proteins: Mg(2+) (9)
Pathways recorded on its proteins:
- Protein modification; protein glycosylation (9)

Swiss-Prot proteins (11 in 11 organisms):
- Bos taurus (Bovine): DPAGT1 (Q5EA65)
- Cricetulus griseus (Chinese hamster) (Cricetulus barabensis griseus): DPAGT1 (P24140)
- Cricetulus longicaudatus (Long-tailed dwarf hamster): DPAGT1 (P23338)
- Dictyostelium discoideum (Social amoeba): alg7 (P0CD61)
- Homo sapiens (Human): DPAGT1 (Q9H3H5)
- Leishmania amazonensis: NAGT (P42864)
- Mus musculus (Mouse): Dpagt1 (P42867)
- Saccharolobus solfataricus (strain ATCC 35092 / DSM 1617 / JCM 11322 / P2) (Sulfolobus solfataricus): gnpTA (P96000)
- Saccharomyces cerevisiae (strain ATCC 204508 / S288c) (Baker's yeast): ALG7 (P07286)
- Schizosaccharomyces pombe (strain 972 / ATCC 24843) (Fission yeast): gpt2 (P42881)
- Sulfolobus acidocaldarius (strain ATCC 33909 / DSM 639 / JCM 8929 / NBRC 15157 / NCIMB 11770): gnpTA (P39465)
